Relations of Homo sapiens ZNF594-DT in Comparative Toxicogenomics Database, through Pathway Commons

ZNF594-DT is affected by 17beta-estradiol [PMID 31614463]; acrylamide [PMID 32763439].